5-phosphoribose 1-diphosphate biosynthetic process (Mouse)
Organism: Mus musculus
Type: Gene Ontology causal activity model
Sourced from: gomodel:R-HSA-73843

Steps, upstream to downstream:
1. ribose-5-phosphate isomerase activity, enabled by Rpia [direct assay: PMID 5360673, PMID 7758956]
   occurs in: cytosol [PMID 5360673]
   part of: pentose-phosphate shunt [PMID 5360673]
   provides input for step 5 (Prps1 ribose phosphate diphosphokinase activity); step 4 (Prps2 ribose phosphate diphosphokinase activity); step 3 (Prps1l1 ribose phosphate diphosphokinase activity); step 2 (Prps1l3 ribose phosphate diphosphokinase activity)

2. ribose phosphate diphosphokinase activity, enabled by Prps1l3
   D-ribofuranose 5-phosphate(2-) + dATP(4-) => 5-O-phosphonato-alpha-D-ribofuranosyl diphosphate(5-)
   occurs in: cytosol
   part of: 5-phosphoribose 1-diphosphate biosynthetic process (part of pentose-phosphate shunt)

3. ribose phosphate diphosphokinase activity, enabled by Prps1l1
   D-ribofuranose 5-phosphate(2-) + ATP(4-) => 5-O-phosphonato-alpha-D-ribofuranosyl diphosphate(5-)
   occurs in: cytosol
   part of: 5-phosphoribose 1-diphosphate biosynthetic process (part of pentose-phosphate shunt)

4. ribose phosphate diphosphokinase activity, enabled by Prps2 [direct assay, mutant phenotype: PMID 24855946, PMID 26175007]
   D-ribofuranose 5-phosphate(2-) + ATP(4-) => 5-O-phosphonato-alpha-D-ribofuranosyl diphosphate(5-) [PMID 26175007]
   occurs in: cytosol [PMID 26175007]
   part of: 5-phosphoribose 1-diphosphate biosynthetic process (part of pentose-phosphate shunt) [PMID 24855946, PMID 26175007]

5. ribose phosphate diphosphokinase activity, enabled by Prps1 [direct assay: PMID 26175007]
   D-ribofuranose 5-phosphate(2-) + ATP(4-) => 5-O-phosphonato-alpha-D-ribofuranosyl diphosphate(5-) [PMID 26175007]
   occurs in: cytosol [PMID 30379953]
   part of: 5-phosphoribose 1-diphosphate biosynthetic process (part of pentose-phosphate shunt) [PMID 26175007]

Gene products: Prps1, Prps1l1, Prps1l3, Prps2, Rpia